Reaction: (7Z,10Z,13Z,16Z,19Z)-docosapentaenoyl-CoA (MNXM1092903) + CO2 (MNXM13) + 2 NADP(+) (MNXM5) + CoA (MNXM727276) + H2O (WATER) = (5Z,8Z,11Z,14Z,17Z)-eicosapentaenoyl-CoA (MNXM1105681) + malonyl-CoA (MNXM1106093) + 2 NADPH (MNXM738702)
Not balanced or not checked.
Compounds:
- (7Z,10Z,13Z,16Z,19Z)-docosapentaenoyl-CoA (MNXM1092903; biggM:docos710131619coa)
- CO2 (MNXM13; chebi:16526), CO2, charge 0, SMILES O=C=O
- NADP(+) (MNXM5; chebi:58349), C21H25N7O17P3, charge -3, SMILES NC(=O)C1=CC=C[N+]([C@@H]2O[C@H](COP(=O)([O-])OP(=O)([O-])OC[C@H]3O[C@@H](N4C=NC5=C4N=CN=C5N)[C@H](OP(=O)([O-])[O-])[C@@H]3O)[C@@H](O)[C@H]2O)=C1
- CoA (MNXM727276; chebi:57287), C21H32N7O16P3S, charge -4, SMILES CC(C)(COP(=O)([O-])OP(=O)([O-])OC[C@H]1O[C@@H](N2C=NC3=C2N=CN=C3N)[C@H](O)[C@@H]1OP(=O)([O-])[O-])[C@@H](O)C(=O)NCCC(=O)NCCS
- H2O (WATER; mnx:WATER), H2O, charge 0, SMILES [H]O[H]
- (5Z,8Z,11Z,14Z,17Z)-eicosapentaenoyl-CoA (MNXM1105681; chebi:73862), C41H60N7O17P3S, charge -4, SMILES CC/C=C\C/C=C\C/C=C\C/C=C\C/C=C\CCCC(=O)SCCNC(=O)CCNC(=O)[C@H](O)C(C)(C)COP(=O)([O-])OP(=O)([O-])OC[C@H]1O[C@@H](N2C=NC3=C2N=CN=C3N)[C@H](O)[C@@H]1OP(=O)([O-])[O-]
- malonyl-CoA (MNXM1106093; chebi:57384), C24H33N7O19P3S, charge -5, SMILES CC(C)(COP(=O)([O-])OP(=O)([O-])OC[C@H]1O[C@@H](N2C=NC3=C2N=CN=C3N)[C@H](O)[C@@H]1OP(=O)([O-])[O-])[C@@H](O)C(=O)NCCC(=O)NCCSC(=O)CC(=O)[O-]
- NADPH (MNXM738702; chebi:57783), C21H26N7O17P3, charge -4, SMILES NC(=O)C1=CN([C@@H]2O[C@H](COP(=O)([O-])OP(=O)([O-])OC[C@H]3O[C@@H](N4C=NC5=C4N=CN=C5N)[C@H](OP(=O)([O-])[O-])[C@@H]3O)[C@@H](O)[C@H]2O)C=CC1

The same reaction in each source database:
- BiGG: CO2 CO2 + Coenzyme A + H2O H2O + 2 Nicotinamide adenine dinucleotide phosphate + (7Z,10Z,13Z,16Z,19Z)-docosapentaenoyl-CoA = 3 H+ + Malonyl CoA C24H33N7O19P3S + 2 Nicotinamide adenine dinucleotide phosphate - reduced + Timnodonyl coenzyme A

Names: Delta 5 elongase (docosapentanoic acid forming)

Source identifiers: BiGG ELO5DPA_c
MetaNetX MNXR156168
